Pathway figure: An overview of UVB-induced MAPK/P13K-AKT/p53-mediated cell cycle arrest and cell death in ARPE-19 cells
Paper: Detrimental Effects of UVB on Retinal Pigment Epithelial Cells and Its Role in Age-Related Macular Degeneration. Camille Keisha Mahendra, et al. Oxid Med Cell Longev. 2020;2020:1904178. PMC7443017, F4
Text mining of the figure suggests these Homo sapiens genes: ATM

Caption: An overview of UVB-induced MAPK/P13K-AKT/p53-mediated cell cycle arrest and cell death in ARPE-19 cells. The cells were irradiated with UVB, and the changes in protein expression in each pathway illustrated were studied using inhibitors, activators, and antioxidants.
